Ortholog: OCIA domain-containing protein 1
KEGG ortholog K28215
Symbol: OCIAD1, ASRIJ

Functional classification
- KEGG Orthology (KO) > Brite Hierarchies > Protein families: genetic information processing > Mitochondrial biogenesis
- Mitochondrial biogenesis > Mitochondrial protein import machinery > Inner mambrane > Other inner membrane factors

Genes in model organisms
- Homo sapiens (human): OCIAD1
- Mus musculus (house mouse): Ociad1
- Drosophila melanogaster (fruit fly): asrij
- Rattus norvegicus (rat): Ociad1
- Danio rerio (zebrafish): ociad1

References
- Sinha A et al. Conserved regulation of the Jak/STAT pathway by the endosomal protein asrij maintains stem cell potency. Cell Rep 4:649-58 (2013) PMID:23972987
